Lipopolysaccharide biosynthesis in Chlorobium phaeovibrioides (strain DSM 265 / 1930) (Prosthecochloris vibrioformis (strain DSM 265))

Class: Bacterial outer membrane biogenesis

Member: 3-deoxy-manno-octulosonate cytidylyltransferase, gene kdsB (Cvib_0404), UniProt A4SD67, EC 2.7.7.38
  3-deoxy-alpha-D-manno-oct-2-ulosonate + CTP = CMP-3-deoxy-beta-D-manno-octulosonate + diphosphate [RHEA:23448]
  Location: Cytoplasm
  Evidence for the pathway: by sequence model
